MNXR161176: Phospholipid: diacylglycerol acyltransferase (20:5(5Z,8Z,11Z,14Z,17Z)/20:5(5Z,8Z,11Z,14Z,17Z)/16:0)

Reaction: 1,2-Diacyl-sn-glycerol(20:5(5Z,8Z,11Z,14Z,17Z)/20:5(5Z,8Z,11Z,14Z,17Z)) + Phosphatidylethanolamine(20:5(5Z,8Z,11Z,14Z,17Z)/16:0) = 1-20:5(5Z,8Z,11Z,14Z,17Z)-2-lysophosphatidylethanolamine + Triacylglycerol (20:5(5Z,8Z,11Z,14Z,17Z)/20:5(5Z,8Z,11Z,14Z,17Z)/16:0)
Not balanced or not checked.
Compounds:
- 1,2-Diacyl-sn-glycerol(20:5(5Z,8Z,11Z,14Z,17Z)/20:5(5Z,8Z,11Z,14Z,17Z)) (MNXM1091561; biggM:12dgr205n3)
- Phosphatidylethanolamine(20:5(5Z,8Z,11Z,14Z,17Z)/16:0) (MNXM1093900; biggM:pe205n3160)
- 1-20:5(5Z,8Z,11Z,14Z,17Z)-2-lysophosphatidylethanolamine (MNXM1091657; biggM:1agpe205)
- Triacylglycerol (20:5(5Z,8Z,11Z,14Z,17Z)/20:5(5Z,8Z,11Z,14Z,17Z)/16:0) (MNXM1094226; biggM:tag205n3205n3160)

The same reaction in each source database:
- BiGG PLDAGAT_EPA_EPA_PALM_PE_14_c (Phospholipid: diacylglycerol acyltransferase (20:5(5Z,8Z,11Z,14Z,17Z)/20:5(5Z,8Z,11Z,14Z,17Z)/16:0)): 1-20:5(5Z,8Z,11Z,14Z,17Z)-2-lysophosphatidylethanolamine + Triacylglycerol (20:5(5Z,8Z,11Z,14Z,17Z)/20:5(5Z,8Z,11Z,14Z,17Z)/16:0) = 1,2-Diacyl-sn-glycerol(20:5(5Z,8Z,11Z,14Z,17Z)/20:5(5Z,8Z,11Z,14Z,17Z)) + Phosphatidylethanolamine(20:5(5Z,8Z,11Z,14Z,17Z)/16:0)
